Organism: Pseudomonas aeruginosa PAO1
Location: Unknown
General function: positive regulation of transporter activity

Gene Ontology:
Process: positive regulation of transporter activity

Protein: antirepressor for MexR, ArmR (armR, PA3719)